Med4 (MGI:MGI:1914631)
Organism: Mus musculus
Type: Gene Ontology causal activity model

Annotated activities:
- Med4 has protein binding; input Med9 [physical interaction: PMID 14638676]
Other statements:
- Med4 (part of mediator complex) [direct assay: PMID 15340084]
- Med4 (part of mediator complex) [direct assay: PMID 20508642]